UDP-alpha-D-galactose:sn-glycerol-3-phosphate 1-alpha-D-galactosyltransferase
KEGG reaction R00854

[Equation]
UDP-alpha-D-galactose + sn-Glycerol 3-phosphate <=> UDP + alpha-D-Galactosyl-(1,1')-sn-glycerol 3-phosphate

[Compounds]
  UDP (C00015, C9H14N2O12P2)
  UDP-alpha-D-galactose (C00052, C15H24N2O17P2)
  sn-Glycerol 3-phosphate (C00093, C3H9O6P)
  alpha-D-Galactosyl-(1,1')-sn-glycerol 3-phosphate (C04703, C9H19O11P)

[Substrate-product pairs]
  UDP / UDP-alpha-D-galactose (RC00005)
  sn-Glycerol 3-phosphate / alpha-D-Galactosyl-(1,1')-sn-glycerol 3-phosphate (RC00059)

[Enzymes]
  sn-glycerol-3-phosphate 1-galactosyltransferase (EC 2.4.1.96)

[Cross-references]
  RHEA: 20344
